N-ethyl-N-hydroxyethylnitrosamine
Rattus norvegicus, Comparative Toxicogenomics Database, MeSH C023845

N-ethyl-N-hydroxyethylnitrosamine results in decreased expression of mRNA:
- Gjb1 (PMID 2559087)
